Reaction: Phenylpropionyl-CoA + 3 malonyl-CoA = 4 CO2 + dihydropinosylvin + 4 CoA
Not balanced or not checked.
Compounds:
- Phenylpropionyl-CoA (MNXM1099755; sabiorkM:30248)
- malonyl-CoA (MNXM1106093; chebi:57384), C24H33N7O19P3S, charge -5, SMILES CC(C)(COP(=O)([O-])OP(=O)([O-])OC[C@H]1O[C@@H](N2C=NC3=C2N=CN=C3N)[C@H](O)[C@@H]1OP(=O)([O-])[O-])[C@@H](O)C(=O)NCCC(=O)NCCSC(=O)CC(=O)[O-]
- CO2 (MNXM13; chebi:16526), CO2, charge 0, SMILES O=C=O
- dihydropinosylvin (MNXM17289; chebi:4579), C14H14O2, charge 0, SMILES OC1=CC(O)=CC(CCC2=CC=CC=C2)=C1
- CoA (MNXM727276; chebi:57287), C21H32N7O16P3S, charge -4, SMILES CC(C)(COP(=O)([O-])OP(=O)([O-])OC[C@H]1O[C@@H](N2C=NC3=C2N=CN=C3N)[C@H](O)[C@@H]1OP(=O)([O-])[O-])[C@@H](O)C(=O)NCCC(=O)NCCS

The same reaction in each source database:
- SABIO-RK: 3 Malonyl-CoA + Phenylpropionyl-CoA = 4 Coenzyme A + 4 CO2 + Dihydropinosylvin

Names: pinosylvin synthase
EC numbers: 2.3.1.146 (pinosylvin synthase)
Source identifiers: SABIO-RK 14441
MetaNetX MNXR172305
